Reconstitution of the T-cell compartment after UCBT
The role of the thymus in T-cell immune reconstitution after umbilical cord blood transplantation. Ioannis Politikos, et al. Blood. 2014 Nov 20;124(22):3201-3211. PMC4239330, F1

Reconstitution of the T-cell compartment after UCBT. Conditioning chemoradiation prior to UCBT results in profound lymphopenia and immunodeficiency of the host. T-cell reconstitution after UCBT is achieved by 2 independent mechanisms: the thymus-independent pathway of T-cell reconstitution predominates in the early posttransplant period and is mediated by adoptively transferred UCB T cells, which are uniformly naive and do not transfer protective immune memory, or recipient T cells that survive conditioning. These T-cell populations undergo peripheral expansion in response to lymphopenia and high cytokine levels (IL-7, IL-15, etc), or oligoclonal proliferation upon interaction with cognate antigen. Overtime, this early peripheral T-cell expansion results in late effector memory T-cell skewing and contraction of the T-cell repertoire diversity, and is associated with impaired immunologic responses to antigens. Reconstitution of a functionally competent T-cell compartment with broad antigenic specificity eventually requires the de novo production of naive T cells by the thymus of the UCBT recipient. This thymus-dependent pathway of T-cell reconstitution is a prolonged multistep process. LMPs contained in the UCB graft or arising from the engrafted donor-derived HSCs migrate via circulation and repopulate the thymus with thymocyte precursors that can reconstitute thymopoiesis. The thymus provides the essential microenvironment (stroma) that supports T-cell proliferation, selection, and differentiation into RTEs. Several factors can delay the recovery of thymopoiesis after UCBT, including low number of LMPs (as a result of low nucleated cell dose of UCB and delayed engraftment), advanced recipient age with resultant thymic involution and thymic damage from the conditioning chemoradiation or GVHD. Although slow, the thymus-dependent mechanism is imperative for the renewal of peripheral T-cell pool and constant export of new naive T cells with broad TCR repertoire diversity, capable of responding to a great spectrum of antigens.
